PBX2: pathway-derived functional interactions
Reactome functional interaction network. Organism: Homo sapiens.

- PBX2 is acted on by [expression control] SPI1.